A KEGG ortholog group

[Reactions catalysed]
  N-(5'-Phospho-D-1'-ribulosylformimino)-5-amino-1-(5''-phospho-D-ribosyl)-4-imidazolecarboxamide + L-Glutamine <=> D-erythro-1-(Imidazol-4-yl)glycerol 3-phosphate + 1-(5'-Phosphoribosyl)-5-amino-4-imidazolecarboxamide + L-Glutamate (R04558)

[Pathways]
  Histidine metabolism (map00340)
  Metabolic pathways (map01100)
  Biosynthesis of secondary metabolites (map01110)
  Biosynthesis of amino acids (map01230)

[Modules]
  Histidine biosynthesis, PRPP => histidine (M00026)

[Functional classification]
  Enzymes > 4. Lyases > 4.3  Carbon-nitrogen lyases > 4.3.2  Amidine-lyases > 4.3.2.10  this ortholog

Name of this ortholog: imidazole glycerol-phosphate synthase
KEGG ortholog K01663
Symbol: HIS7
EC: 4.3.2.10

[Genes in model organisms]
  Saccharomyces cerevisiae (budding yeast): HIS7
  Arabidopsis thaliana (thale cress): AT-HF
  Schizosaccharomyces pombe (fission yeast): his4
  Oryza sativa japonica (Japanese rice): 4332296

[Cross-references]
  COG: COG0118 COG0107
  GO: 0000107

[References]
  Kuenzler M et al. Cloning, primary structure, and regulation of the HIS7 gene encoding a bifunctional glutamine amidotransferase: cyclase from Saccharomyces cerevisiae. J Bacteriol 175:5548-58 (1993) PMID:8366040
  Chaudhuri BN et al. Toward understanding the mechanism of the complex cyclization reaction catalyzed by imidazole glycerolphosphate synthase: crystal structures of a ternary complex  and the free enzyme. Biochemistry 42:7003-12 (2003) doi:10.1021/bi034320h
